Pathway: L-lysine biosynthesis via DAP pathway
Organism: Ruthia magnifica subsp. Calyptogena magnifica

Class: Amino-acid biosynthesis

Sub-pathway: (S)-tetrahydrodipicolinate from L-aspartate
Step 3 of 4: 4-hydroxy-tetrahydrodipicolinate synthase, gene dapA (Rmag_0278), UniProt A1AVV3, EC 4.3.3.7
  L-aspartate 4-semialdehyde + pyruvate = (2S,4S)-4-hydroxy-2,3,4,5-tetrahydrodipicolinate + H2O + H(+) [RHEA:34171]
  Location: Cytoplasm
  Function: Catalyzes the condensation of (S)-aspartate-beta-semialdehyde [(S)-ASA] and pyruvate to 4-hydroxy-tetrahydrodipicolinate (HTPA).
  Evidence for the pathway: by sequence model

Sub-pathway: LL-2,6-diaminopimelate from (S)-tetrahydrodipicolinate (succinylase route)
Step 3 of 3: Succinyl-diaminopimelate desuccinylase, gene dapE (Rmag_0274), UniProt A1AVU9, EC 3.5.1.18
  N-succinyl-(2S,6S)-2,6-diaminopimelate + H2O = (2S,6S)-2,6-diaminopimelate + succinate [RHEA:22608]
  Cofactors: Zn(2+), Co(2+)
  Function: Catalyzes the hydrolysis of N-succinyl-L,L-diaminopimelic acid (SDAP), forming succinate and LL-2,6-diaminopimelate (DAP), an intermediate involved in the bacterial biosynthesis of lysine and meso-diaminopimelic acid, an essential component of bacterial cell walls.
  Evidence for the pathway: by sequence model

Sub-pathway: DL-2,6-diaminopimelate from LL-2,6-diaminopimelate
Step 1 of 1: Diaminopimelate epimerase, gene dapF (Rmag_0550), UniProt A1AWJ5, EC 5.1.1.7
  (2S,6S)-2,6-diaminopimelate = meso-2,6-diaminopimelate [RHEA:15393]
  Location: Cytoplasm
  Function: Catalyzes the stereoinversion of LL-2,6-diaminopimelate (L,L-DAP) to meso-diaminopimelate (meso-DAP), a precursor of L-lysine and an essential component of the bacterial peptidoglycan.
  Evidence for the pathway: by sequence model
